Pyrimidine synthesis in Homo sapiens
Subsystem of Recon 2, a genome-scale metabolic model of Homo sapiens, version 2.04. It holds 19 reactions and 15 genes.

- H2O + 2 ATP + Bicarbonate + L-glutamine => 2 ADP + 2 H+ + phosphate + L-glutamate(1-) + Carbamoyl phosphate in the cytosol. carbamoyl-phosphate synthase (glutamine-hydrolysing) (EC 6.3.5.5), encoded by CAD.
- L-aspartate(1-) + Carbamoyl phosphate <=> H+ + phosphate + N-Carbamoyl-L-aspartate in the cytosol. aspartate carbamoyltransferase (reversible) (EC 2.1.3.2), encoded by CAD. PMID 2565865, 8619816.
- H2O + (S)-dihydroorotate <=> H+ + N-Carbamoyl-L-aspartate in the cytosol. dihydroorotase (EC 3.5.2.3), encoded by CAD. PMID 2565865, 8619816.
- H2O + ATP + L-glutamine + UTP => ADP + 2 H+ + phosphate + L-glutamate(1-) + CTP in the cytosol. CTP synthase (glutamine) (EC 6.3.4.2), encoded by (CTPS1) or (CTPS2).
- ubiquinone-10 [mitochondrion] + (S)-dihydroorotate [cytosol] => Ubiquinol-10 [mitochondrion] + Orotate [cytosol]. dihydoorotic acid dehydrogenase (quinone10) (EC 1.3.3.1), encoded by DHODH. PMID 10727948, 9693067. _06-15-05 - EC 1.3.3.1 IT based on Bader et al, 1998, Prot. Expr. Purif,., 13,414-422  (I guess it is ubiquinone but i am not sure ) (needs FMN as cofactor) v(enzyme is located in inner-membrane of mitochondria, reaction take place in cytosol (Fig. 8 Rawls et al PMID: 10727948 )
- Diphosphate + Orotidine 5'-phosphate <=> 5-Phospho-alpha-D-ribose 1-diphosphate + Orotate in the cytosol. orotate phosphoribosyltransferase (EC 2.4.2.10), encoded by UMPS. PMID 3279416, 6574608, 6893554, 9042911.
- H+ + Orotidine 5'-phosphate => CO2 + UMP in the cytosol. orotidine-5'-phosphate decarboxylase (EC 4.1.1.23), encoded by UMPS. PMID 3279416, 6574608, 6893554, 9042911.
- ATP + Uridine => ADP + H+ + UMP in the cytosol. uridine kinase (ATP:Uridine) (EC 2.7.1.48), encoded by (UCK2) or (UCK1) or (UCKL1). PMID 11306702, 12199906, 8812458.
- dATP + dTMP <=> dADP + dTDP in the mitochondrion. RE0452 (EC 2.7.4.9), no gene assigned. PMID 8024690.
- dATP + dTDP <=> dADP + dTTP in the mitochondrion. RE0453 (EC 2.7.4.6), encoded by NME4. PMID 3026468.
- dATP + dTMP <=> dADP + dTDP in the nucleus. RE0452 (EC 2.7.4.9), no gene assigned. PMID 8024690. IT - fixed proton
- dATP + dTDP <=> dADP + dTTP in the nucleus. RE0453 (EC 2.7.4.6), encoded by (NME1) or (NME2). PMID 3026468.
- dATP + dTDP <=> dADP + dTTP in the cytosol. RE0453 (EC 2.7.4.6), no gene assigned. PMID 3026468.
- H+ + Phosphoenolpyruvate + dTDP <=> pyruvate + dTTP in the cytosol. RE2954 (EC 2.7.1.40), encoded by PKM. PMID 10585400, 8967971.
- UTP + Reduced thioredoxin <=> H2O + dUTP + Oxidized thioredoxin in the mitochondrion. RE0456 (EC 1.17.4.1), no gene assigned. PMID 6997299, 8483833.
- UTP + Reduced thioredoxin <=> H2O + dUTP + Oxidized thioredoxin in the nucleus. RE0456 (EC 1.17.4.1), encoded by RRM2B. PMID 6997299, 8483833.
- dGTP + Deoxyuridine <=> H+ + dGDP + dUMP in the cytosol. RE1530 (EC 2.7.1.21), no gene assigned. PMID 11812127.
- dGTP + Deoxyuridine <=> H+ + dGDP + dUMP in the mitochondrion. RE1530 (EC 2.7.1.21), encoded by TK2. PMID 11812127.
- ATP + dTMP => ADP + dTDP in the mitochondrion. dTMP kinase in mitochondria (EC 2.7.4.12, 2.7.4.13, 2.7.4.9), encoded by DTYMK. PMID 17403938.